Pathway figure: TLR2 MyD88-dependent signaling pathway
Paper: An Update on Toll-like Receptor 2, Its Function and Dimerization in Pro- and Anti-Inflammatory Processes. Katrin Colleselli, et al. Int J Mol Sci. 2023 Aug;24(15). PMC10419760, F1
Possible Homo sapiens genes, matched automatically to the figure's text: TLR2, TIRAP, MYD88, IRAK1, IRAK4, TRAF6, TAB2, TAB3

Caption: TLR2 MyD88-dependent signaling pathway. Dimerization is triggered by ligand binding (diacylated lipopeptides (LPs) or triacylated LPs, and synthetic Pam2CSK4 or Pam3CSK4), resulting in a signaling cascade that begins with Toll-interleukin-1 receptor domain-containing adaptor protein (TIRAP) binding to TLR2, which then leads to the recruitment of MyD88. Following phosphorylation of interleukin-1 receptor-associated kinase (IRAK) 4, IRAK1, and IRAK2, TNF receptor-associated factor 6 (TRAF6) undergoes K63-linked autoubiquitination and ubiquitinates nuclear factor kappa B (NF-κB) essential modulator (NEMO). The complex of transforming growth factor-β-activated kinase-1 (TAK1), TAK1-binding protein 2 (TAB2), and TAB3 complex is then activated to phosphorylate IkappaB kinase alpha (IKKα) and IKKβ, and the IKKs phosphorylate IκB, marking it for degradation and releasing the NF-κB complex (consisting of p50 and p65/c-Rel). This ultimately leads to the activation of immune response genes, including the production of pro-inflammatory cytokines via the transcription factor NF-κB. Adapted from “NF-KB signaling pathway”, by BioRender.com (2023)
